A compound

Properties
Formula: C25H28O11
Exact mass: 504.1632
Mol weight: 504.48

Reactions
this compound + 2 dTDP-beta-L-rhodinose + dTDP-D-olivose <=> Urdamycin F + 3 dTDP (R06664)
this compound <=> Aquayamycin + H2O (R06665)

Pathways
Biosynthesis of type II polyketide products (map01057)
Biosynthesis of secondary metabolites (map01110)

Classification
Lipids > PK  Polyketides > PK08 Angucyclines

Name of this compound: Urdamycinone F
KEGG compound C12410

Cross-references
PubChem: 582800
